PDIA3: pathway-derived functional interactions
Reactome functional interaction network. Organism: Homo sapiens.

PDIA3 is acted on by [catalysis] GANAB, PRKCSH.
PDIA3 is functionally linked, without direction, to [same complex, shared input] B2M, CALR, CANX, HLA-A, HLA-B, HLA-C, HLA-E, HLA-F, HLA-G, HLA-H, TAP1, TAP2, TAPBP.
PDIA3 is functionally linked, without direction, to [shared input] SNAP23, VAMP3, VAMP8.